PSB-1584
Type: synthetic organic

Targets:
- GPR84 [GPR84] (agonist; pEC50 8.5; human; PMID 30023867)
- GPR84 [GPR84] (agonist; pEC50 8.3; human; PMID 30023867)